EC 3.5.2.3: dihydroorotase (BRENDA) (part 3 of 3)
Reaction: (S)-dihydroorotate + H2O = N-carbamoyl-L-aspartate

Del Cano-Ochoa, F.; Grande-Garcia, A.; Reverte-Lopez, M.; DAbramo, M.; Ramon-Maiques, S. Characterization of the catalytic flexible loop in the dihydroorotase domain of the human multi-enzymatic protein CAD (2018), J. Biol. Chem., 293, 18903-18913 .
Organisms: Homo sapiens
Protein: CAD (P27708)
Natural substrates and products: N-carbamoyl-L-aspartate <=> (S)-dihydroorotate + H2O
Substrates and products: the DHOase reaction is reversible and pH-dependent
Metals and ions: Zn2+ (dependent on)
Function: evolution (despite evolutionary divergence, the CAD DHOase active site components are highly conserved with those in bacterial DHOases, encoded as monofunctional enzymes. An important element for catalysis, conserved from Escherichia coli to humans, is a flexible loop that closes as a lid over the active site. The flexible loop exhibits a two-amino acid signature that is characteristic for each DHOase type); malfunction (a huDHOase chimera bearing the Escherichia coli DHOase flexible loop is inactive, suggesting the presence of distinctive elements in the flexible loop of huDHOase that cannot be replaced by the bacterial sequence. Substitutions of Phe1563 with Ala, Leu, or Thr prevent the closure of the flexible loop and inactivated the protein, whereas substitution with Tyr enhances the interactions of the loop in the closed position and reduced fluctuations and the reaction rate); metabolism (the dihydroorotase (DHOase) domain of the multifunctional protein carbamoyl-phosphate synthetase 2, aspartate transcarbamoylase, and dihydroorotase (CAD) catalyzes the third step in the de novo biosynthesis of pyrimidine nucleotides in animals); analysis of the catalytic flexible loop in the dihydroorotase domain of the human multi-enzymatic protein CAD, molecular dynamics simulations, overview. Residue Phe1563, a residue absolutely conserved at the tip of the flexible loop in CAD's DHOase domain, is a critical element for the conformational equilibrium between the two catalytic states of the protein. Key role of Phe-1563 in configuring the active site and in promoting substrate strain and catalysis. The flexible loop reaches in toward the active site with N-carbamoyl-L-aspartate bound and is proposed to aid in catalysis by orienting and increasing the electrophilicity of the substrate, excluding water molecules, and stabilizing the transition-state. Then, upon the formation of DHO, the loop moves away from the active site, facilitating product release. As an exception, bacterial type I DHOases present a rigid and shorter loop that interacts minimally with the substrate, requiring the intimate association with ATCase to complete the active site and attain full activity
Variants: F1563A (site-directed mutagenesis, the mutation prevents the closure of the flexible loop and inactivates the enzyme); F1563L (site-directed mutagenesis, the mutation prevents the closure of the flexible loop and inactivates the enzyme); F1563T (site-directed mutagenesis, the mutation prevents the closure of the flexible loop and inactivates the enzyme); F1563Y (site-directed mutagenesis, the mutation prevents enhances the interactions of the flexible loop in the closed position and reduces fluctuations and the reaction rate); construction of a huDHOase chimera bearing the Escherichia coli DHOase flexible loop, the mutant is inactive
Subunits: dimer (2 * 30000-40000, SDS-PAGE); replacement of the flexible loop weakens the dimerization of huDHOase
Molecular weight: 60000-80000 Da (gel filtration)
Crystal structure: several F1563 mutant variants of huDHOase bound to dihydroorotate, X-ray diffraction structure determination and analysis at 1.46-2.12 A resolution
Names used: CAD; DHOase; dihydroorotase domain; huDHOase

Vitali, J.; Singh, A.K.; Colaneri, M.J. Characterization of the dihydroorotase from Methanococcus jannaschii (2017), Protein J., 36, 361-373 .
Organisms: Methanocaldococcus jannaschii, Methanocaldococcus jannaschii ATCC 624773
Protein: i.e. Methanococcus jannaschii [Methanocaldococcus jannaschii, Methanocaldococcus jannaschii ATCC 624773]
Natural substrates and products: (S)-dihydroorotate + H2O <=> N-carbamoyl-L-aspartate [Methanocaldococcus jannaschii, Methanocaldococcus jannaschii ATCC 624773]; N-carbamoyl-L-aspartate <=> (S)-dihydroorotate + H2O [Methanocaldococcus jannaschii, Methanocaldococcus jannaschii ATCC 624773]
Metals and ions: Zn2+ (a zinc-dependent metalloenzyme, average of 2.05 mol zinc per mol protein classifying the Methanocaldococcus jannaschii DHOase as a two-zinc center protein) [Methanocaldococcus jannaschii]
KM: Michaelis-Menten kinetic analysis, recombinant enzyme [Methanocaldococcus jannaschii]; 0.14 mM for (S)-dihydroorotate (pH 8.3, 25°C, recombinant enzyme) [Methanocaldococcus jannaschii]; 0.15 mM for (S)-dihydroorotate (pH 8.3, 45°C, recombinant enzyme) [Methanocaldococcus jannaschii]; 0.52 mM for (S)-dihydroorotate (pH 8.3, 80°C, recombinant enzyme) [Methanocaldococcus jannaschii]
Function: metabolism (catalyzes the conversion of N-carbamoyl-L-aspartate to dihydroorotate in the third step of the de novo biosynthesis of pyrimidines) [Methanocaldococcus jannaschii]; structure homology modelling using the structure of DHOase from Methanocaldococcus jannaschii strain ATCC 43067 / DSM 2661 / JAL-1 / JCM 10045 / NBRC 100440, UniProt ID Q58885. Sequence and structure comparisons [Methanocaldococcus jannaschii]
Source tissue: optimal growth of the organism of 85°C [Methanocaldococcus jannaschii]
Subunits: x * 47503-48104, sequence calculation, mass spectrometry, and SDS-PAGE [Methanocaldococcus jannaschii]
pH optimum: 8-8.3 (assay at) [Methanocaldococcus jannaschii]
Temperature optimum: 25-80 °C (assay at) [Methanocaldococcus jannaschii]
Thermal stability: 85-90 °C (purified recombinant enzyme, 160 min, stable) [Methanocaldococcus jannaschii]
Cloning: gene pyrC, recombinant enzyme expression in Escherichia coli strain Rosetta-gami 2(DE3), subcloning in Escherichia coli strain DH5alpha [Methanocaldococcus jannaschii]
Purification: recombinant enzyme from Escherichia coli by heat treatment at 85°C for 15 min, dialysis, cation exchange chromatography, and hydrophobic interaction chromatography [Methanocaldococcus jannaschii]
Names used: DHOase [Methanocaldococcus jannaschii]; pyrC [Methanocaldococcus jannaschii]